A KEGG ortholog group

[Pathways]
  Ubiquitin mediated proteolysis (map04120)
  Endocytosis (map04144)

[Functional classification]
  KEGG Orthology (KO) > Brite Hierarchies > Protein families: genetic information processing > Membrane trafficking
  KEGG Orthology (KO) > Brite Hierarchies > Protein families: genetic information processing > Ubiquitin system
  Enzymes > 2. Transferases > 2.3  Acyltransferases > 2.3.2  Aminoacyltransferases > 2.3.2.27  RING-type E3 ubiquitin transferase
  Membrane trafficking > Endocytosis > Clathrin-mediated endocytosis > Ubiquitin E3 ligases
  Ubiquitin system > Ubiquitin ligases (E3) > Single Ring-finger type E3 > CBL proteins

This ortholog is E3 ubiquitin-protein ligase CBL-C.
KEGG ortholog K22518
Symbol: CBLC
EC: 2.3.2.27

[Genes in model organisms]
  Homo sapiens (human): CBLC
  Mus musculus (house mouse): Cblc
  Rattus norvegicus (rat): Cblc
  Danio rerio (zebrafish): cblc

[References]
  Keane MM et al. cbl-3: a new mammalian cbl family protein. Oncogene 18:3365-75 (1999) doi:10.1038/sj.onc.1202753
